15-Hydroxy-11 alpha,9 alpha-(epoxymethano)prosta-5,13-dienoic Acid
Bos taurus, Comparative Toxicogenomics Database, MeSH D019796

Effects on cell and tissue processes:
- 15-Hydroxy-11 alpha,9 alpha-(epoxymethano)prosta-5,13-dienoic Acid results in decreased vasodilation, in Coronary Vessels (PMID 25576686)
- 1H-(1,2,4)oxadiazolo(4,3-a)quinoxalin-1-one inhibits the reaction [Nitroglycerin inhibits the reaction [15-Hydroxy-11 alpha,9 alpha-(epoxymethano)prosta-5,13-dienoic Acid results in decreased vasodilation]], in Coronary Vessels (PMID 25576686)
- iberiotoxin inhibits the reaction [15-Hydroxy-11 alpha,9 alpha-(epoxymethano)prosta-5,13-dienoic Acid results in decreased vasodilation], in Coronary Vessels (PMID 25576686)
- Nitroglycerin inhibits the reaction [15-Hydroxy-11 alpha,9 alpha-(epoxymethano)prosta-5,13-dienoic Acid results in decreased vasodilation], in Coronary Vessels (PMID 25576686)
- Sulfobromophthalein inhibits the reaction [15-Hydroxy-11 alpha,9 alpha-(epoxymethano)prosta-5,13-dienoic Acid results in decreased vasodilation], in Coronary Vessels (PMID 25576686)
